ZNF136: pathway-derived functional interactions
Reactome functional interaction network. Organism: Homo sapiens.

ZNF136 is acted on by [expression control] PAX5.